Left side:
- 1-hydroxy-6-methoxyphenazine: CHEBI:192366; formula C13H10N2O2, charge 0; SMILES COc1cccc2nc3c(O)cccc3nc12
- NADPH [NADPH(4−)]: CHEBI:57783; formula C21H26N7O17P3, charge -4; SMILES NC(=O)C1=CN([C@@H]2O[C@H](COP(=O)([O-])OP(=O)([O-])OC[C@H]3O[C@@H](n4cnc5c(N)ncnc54)[C@H](OP(=O)([O-])[O-])[C@@H]3O)[C@@H](O)[C@H]2O)C=CC1
- O2 [dioxygen]: CHEBI:15379; formula O2, charge 0; SMILES O=O
Right side:
- 1-hydroxy-6-methoxyphenazine N(10)-oxide [1-hydroxy-6-methoxyphenazine N10-oxide(1−)]: CHEBI:192368; formula C13H9N2O3, charge -1; SMILES COc1cccc2c1nc1cccc([O-])c1[n+]2[O-]
- NADP(+) [NADP(3−)]: CHEBI:58349; formula C21H25N7O17P3, charge -3; SMILES NC(=O)c1ccc[n+]([C@@H]2O[C@H](COP(=O)([O-])OP(=O)([O-])OC[C@H]3O[C@@H](n4cnc5c(N)ncnc54)[C@H](OP(=O)([O-])[O-])[C@@H]3O)[C@@H](O)[C@H]2O)c1
- H2O [water]: CHEBI:15377; formula H2O, charge 0; SMILES O
Reaction SMILES (left to right): COC1=C2N=C3C=CC=C(O)C3=NC2=CC=C1.NC(=O)C1=CN([C@@H]2O[C@H](COP(=O)([O-])OP(=O)([O-])OC[C@H]3O[C@@H](N4C=NC5=C4N=CN=C5N)[C@H](OP(=O)([O-])[O-])[C@@H]3O)[C@@H](O)[C@H]2O)C=CC1.O=O>>COC1=C2N=C3C=CC=C([O-])C3=[N+]([O-])C2=CC=C1.NC(=O)C1=CC=C[N+]([C@@H]2O[C@H](COP(=O)([O-])OP(=O)([O-])OC[C@H]3O[C@@H](N4C=NC5=C4N=CN=C5N)[C@H](OP(=O)([O-])[O-])[C@@H]3O)[C@@H](O)[C@H]2O)=C1.[H]O[H]
Status: approved, chemically balanced.

Enzymes curated in Swiss-Prot (1 proteins, 1 organisms):
- Lysobacter antibioticus: phzNO1, Phenazine N-monooxygenase PhzNO1 (A0A172J1R7; physiological direction left-to-right; experimental; PMID:27145204)

Literature: PMID:27145204

These participants make up RHEA:72655: 1-hydroxy-6-methoxyphenazine + NADPH + O2 = 1-hydroxy-6-methoxyphenazine N(10)-oxide + NADP(+) + H2O
